Salvage pathways in Saccharomyces cerevisiae S288C
Subsystem of OptFlux repository model iIN800, a genome-scale metabolic model of Saccharomyces cerevisiae S288C. It holds 66 reactions and 18 genes.

1. Ribonucleoside-diphosphate reductase large chain 1 (RNR1_3), EC 1.17.4.1
   CDP_C9H15N3O11P2 + thioredoxin dithiol_C6H9NO2S2R2 -> thioredoxin disulfide_C6H7NO2S2R2 + dCDP_C9H15N3O10P2  (cytosol)
   Genes: RNR1

2. Nucleoside diphosphate kinase (YNK1_5), EC 2.7.4.6
   dCDP_C9H15N3O10P2 + ATP_C10H16N5O13P3 <-> ADP_C10H15N5O10P2 + dCTP_C9H16N3O13P3  (cytosol)
   Genes: YNK1

3. Ribonucleoside-diphosphate reductase large chain 1 (RNR1_1), EC 1.17.4.1
   ADP_C10H15N5O10P2 + thioredoxin dithiol_C6H9NO2S2R2 -> thioredoxin disulfide_C6H7NO2S2R2 + dADP_C10H15N5O9P2  (cytosol)
   Genes: RNR1

4. Nucleoside diphosphate kinase (YNK1_7), EC 2.7.4.6
   dADP_C10H15N5O9P2 + ATP_C10H16N5O13P3 <-> dATP_C10H16N5O12P3 + ADP_C10H15N5O10P2  (cytosol)
   Genes: YNK1

5. Nucleoside diphosphate kinase (YNK1_8), EC 2.7.4.6
   GDP_C10H15N5O11P2 + ATP_C10H16N5O13P3 <-> GTP_C10H16N5O14P3 + ADP_C10H15N5O10P2  (cytosol)
   Genes: YNK1

6. Nucleoside diphosphate kinase (YNK1_9), EC 2.7.4.6
   IDP_C10H14N4O11P2 + ATP_C10H16N5O13P3 <-> ADP_C10H15N5O10P2 + ITP_C10H15N4O14P3  (cytosol)
   Genes: YNK1

7. Nucleoside diphosphate kinase (YNK1_2), EC 2.7.4.6
   CDP_C9H15N3O11P2 + ATP_C10H16N5O13P3 <-> ADP_C10H15N5O10P2 + CTP_C9H16N3O14P3  (cytosol)
   Genes: YNK1

8. Nucleoside diphosphate kinase (YNK1_1), EC 2.7.4.6
   ATP_C10H16N5O13P3 + UDP_C9H14N2O12P2 <-> ADP_C10H15N5O10P2 + UTP_C9H15N2O15P3  (cytosol)
   Genes: YNK1

9. Nucleoside diphosphate kinase (YNK1_6), EC 2.7.4.6
   ATP_C10H16N5O13P3 + dTDP_C10H16N2O11P2 <-> ADP_C10H15N5O10P2 + dTTP_C10H17N2O14P3  (cytosol)
   Genes: YNK1

10. Nucleoside diphosphate kinase (YNK1_4), EC 2.7.4.6
   dUDP_C9H14N2O11P2 + ATP_C10H16N5O13P3 <-> ADP_C10H15N5O10P2 + dUTP_C9H15N2O14P3  (cytosol)
   Genes: YNK1

11. Nucleoside diphosphate kinase (YNK1_3), EC 2.7.4.6
   ATP_C10H16N5O13P3 + dGDP_C10H15N5O10P2 <-> dGTP_C10H16N5O13P3 + ADP_C10H15N5O10P2  (cytosol)
   Genes: YNK1

12. Adenylate kinase cytosolic (ADK1_3), EC 2.7.4.3
   AMP_C10H14N5O7P + ITP_C10H15N4O14P3 <-> IDP_C10H14N4O11P2 + ADP_C10H15N5O10P2  (cytosol)
   Genes: ADK1

13. Adenylate kinase cytosolic (ADK1_2), EC 2.7.4.3
   AMP_C10H14N5O7P + GTP_C10H16N5O14P3 <-> GDP_C10H15N5O11P2 + ADP_C10H15N5O10P2  (cytosol)
   Genes: ADK1

14. Adenylate kinase cytosolic (ADK1_1), EC 2.7.4.3
   AMP_C10H14N5O7P + ATP_C10H16N5O13P3 <-> 2 ADP_C10H15N5O10P2  (cytosol)
   Genes: ADK1

15. Adenylate kinase, dAMP kinase (U19_), EC 2.7.4.11
   dAMP_C10H14N5O6P + ATP_C10H16N5O13P3 <-> ADP_C10H15N5O10P2 + dADP_C10H15N5O9P2  (cytosol)

16. Uridylate kinase (URA6_2), EC 2.7.4.-
   UMP_C9H13N2O9P + ATP_C10H16N5O13P3 <-> ADP_C10H15N5O10P2 + UDP_C9H14N2O12P2  (cytosol)
   Genes: URA6

17. Uridylate kinase (URA6_3), EC 2.7.4.-
   dUMP_C9H13N2O8P + ATP_C10H16N5O13P3 <-> ADP_C10H15N5O10P2 + dUDP_C9H14N2O11P2  (cytosol)
   Genes: URA6

18. Ribonucleoside-diphosphate reductase large chain 2 (RNR3), EC 1.17.4.1
   ADP_C10H15N5O10P2 + thioredoxin dithiol_C6H9NO2S2R2 -> thioredoxin disulfide_C6H7NO2S2R2 + dADP_C10H15N5O9P2  (cytosol)
   Genes: RNR3

19. Ribonucleoside-diphosphate reductase large chain 1 (RNR1_4), EC 1.17.4.1
   UDP_C9H14N2O12P2 + thioredoxin dithiol_C6H9NO2S2R2 -> thioredoxin disulfide_C6H7NO2S2R2 + dUDP_C9H14N2O11P2  (cytosol)
   Genes: RNR1

20. Ribonucleoside-diphosphate reductase large chain 1 (RNR1_2), EC 1.17.4.1
   GDP_C10H15N5O11P2 + thioredoxin dithiol_C6H9NO2S2R2 -> thioredoxin disulfide_C6H7NO2S2R2 + dGDP_C10H15N5O10P2  (cytosol)
   Genes: RNR1

21. Nucleoside triphosphatase (U40_), EC 3.6.1.-
   dGTP_C10H16N5O13P3 -> deoxyguanosine_C10H13N5O4 + 3 phosphate_H3O4P  (cytosol)

22. Purine nucleoside phosphorylase (PNP1_5), EC 2.4.2.1
   deoxyguanosine_C10H13N5O4 + phosphate_H3O4P <-> guanine_C5H5N5O + 2-deoxyribose 1-phosphate_C5H11O7P  (cytosol)
   Genes: PNP1

23. Purine nucleoside phosphorylase (PNP1_3), EC 2.4.2.1
   deoxyinosine_C10H12N4O4 + phosphate_H3O4P <-> 2-deoxyribose 1-phosphate_C5H11O7P + hypoxanthine_C5H4N4O  (cytosol)
   Genes: PNP1

24. Purine nucleoside phosphorylase (PNP1_4), EC 2.4.2.1
   deoxyadenosine_C10H13N5O3 + phosphate_H3O4P <-> 2-deoxyribose 1-phosphate_C5H11O7P + adenine_C5H5N5  (cytosol)
   Genes: PNP1

25. Adenine phosphoribosyltransferase 1 (APT1), EC 2.4.2.7
   adenine_C5H5N5 + 5-phospho-alpha-D-ribose 1-diphosphate_C5H13O14P3 -> AMP_C10H14N5O7P + diphosphate_H4O7P2  (cytosol)
   Genes: APT1

26. Uncharacterized deaminase (YBR284W), EC 3.5.4.-
   AMP_C10H14N5O7P -> D-ribose 5-phosphate_C5H11O8P + adenine_C5H5N5  (cytosol)
   Genes: YBR284W

27. Adenine phosphoribosyltransferase 2 (APT2), EC 2.4.2.7
   adenine_C5H5N5 + 5-phospho-alpha-D-ribose 1-diphosphate_C5H13O14P3 -> AMP_C10H14N5O7P + diphosphate_H4O7P2  (cytosol)
   Genes: APT2

28. AMP deaminase (AMD1_2), EC 3.5.4.6
   AMP_C10H14N5O7P -> D-ribose 5-phosphate_C5H11O8P + adenine_C5H5N5  (cytosol)
   Genes: AMD1

29. Purine nucleoside phosphorylase (PNP1_7), EC 2.4.2.1
   D-ribose 1-phosphate_C5H11O8P + adenine_C5H5N5 <-> phosphate_H3O4P + adenosine_C10H13N5O4  (cytosol)
   Genes: PNP1

30. Adenosine kinase (YJR105W), EC 2.7.1.20
   ATP_C10H16N5O13P3 + adenosine_C10H13N5O4 -> AMP_C10H14N5O7P + ADP_C10H15N5O10P2  (cytosol)
   Genes: ADO1

31. Uncharacterized deaminase (YJL070C), EC 3.5.4.-
   AMP_C10H14N5O7P -> D-ribose 5-phosphate_C5H11O8P + adenine_C5H5N5  (cytosol)
   Genes: YJL070C

32. Adenosine deaminase (AAH1_3), EC 3.5.4.4
   adenine_C5H5N5 -> NH3_H3N + hypoxanthine_C5H4N4O  (cytosol)
   Genes: AAH1

33. Purine nucleoside phosphorylase (PNP1_6), EC 2.4.2.1
   D-ribose 1-phosphate_C5H11O8P + hypoxanthine_C5H4N4O <-> inosine_C10H12N4O5 + phosphate_H3O4P  (cytosol)
   Genes: PNP1

34. Inosine kinase (U20_), EC 2.7.1.73
   inosine_C10H12N4O5 + ATP_C10H16N5O13P3 -> IMP_C10H13N4O8P + ADP_C10H15N5O10P2  (cytosol)

35. 5'-nucleotidase (U32_), EC 3.1.3.5
   IMP_C10H13N4O8P -> inosine_C10H12N4O5 + phosphate_H3O4P  (cytosol)

36. Purine nucleoside phosphorylase (PNP1_8), EC 2.4.2.1
   guanine_C5H5N5O + D-ribose 1-phosphate_C5H11O8P <-> phosphate_H3O4P + guanosine_C10H13N5O5  (cytosol)
   Genes: PNP1

37. Uridine nucleosidase (URH1_1), EC 3.2.2.3
   guanosine_C10H13N5O5 -> guanine_C5H5N5O + D-ribose_C5H10O5  (cytosol)
   Genes: URH1

38. Hypoxanthine-guanine phosphoribosyltransferase (HPT1_2), EC 2.4.2.8
   guanine_C5H5N5O + 5-phospho-alpha-D-ribose 1-diphosphate_C5H13O14P3 -> GMP_C10H14N5O8P + diphosphate_H4O7P2  (cytosol)
   Genes: HPT1

39. 5'-nucleotidase (U31_), EC 3.1.3.5
   GMP_C10H14N5O8P -> phosphate_H3O4P + guanosine_C10H13N5O5  (cytosol)

40. Guanosine kinase (U21_), EC 2.7.1.73
   ATP_C10H16N5O13P3 + guanosine_C10H13N5O5 -> GMP_C10H14N5O8P + ADP_C10H15N5O10P2  (cytosol)

41. Purine nucleoside phosphorylase (PNP1_9), EC 2.4.2.1
   D-ribose 1-phosphate_C5H11O8P + xanthine_C5H4N4O2 <-> phosphate_H3O4P + xanthosine_C10H12N4O6  (cytosol)
   Genes: PNP1

42. Uridine phosphorylase (U22_), EC 2.4.2.3
   phosphate_H3O4P + uridine_C9H12N2O6 <-> D-ribose 1-phosphate_C5H11O8P + uracil_C4H4N2O2  (cytosol)

43. Hypoxanthine-guanine phosphoribosyltransferase (HPT1_1), EC 2.4.2.8
   hypoxanthine_C5H4N4O + 5-phospho-alpha-D-ribose 1-diphosphate_C5H13O14P3 -> IMP_C10H13N4O8P + diphosphate_H4O7P2  (cytosol)
   Genes: HPT1

44. 5'-nucleotidase (U30_), EC 3.1.3.5
   AMP_C10H14N5O7P -> phosphate_H3O4P + adenosine_C10H13N5O4  (cytosol)

45. Adenosine deaminase (AAH1_1), EC 3.5.4.4
   adenosine_C10H13N5O4 -> inosine_C10H12N4O5 + NH3_H3N  (cytosol)
   Genes: AAH1

46. Uridine nucleosidase (URH1_2), EC 3.2.2.3
   adenosine_C10H13N5O4 -> adenine_C5H5N5 + D-ribose_C5H10O5  (cytosol)
   Genes: URH1

47. Ribonucleoside-triphosphate reductase (U38_), EC 1.17.4.2
   UTP_C9H15N2O15P3 + thioredoxin dithiol_C6H9NO2S2R2 -> thioredoxin disulfide_C6H7NO2S2R2 + dUTP_C9H15N2O14P3  (cytosol)

48. Ribonucleoside-triphosphate reductase (U37_), EC 1.17.4.2
   CTP_C9H16N3O14P3 + thioredoxin dithiol_C6H9NO2S2R2 -> thioredoxin disulfide_C6H7NO2S2R2 + dCTP_C9H16N3O13P3  (cytosol)

49. Deoxycytidylate deaminase (DCD1_2), EC 3.5.4.12
   dCTP_C9H16N3O13P3 -> NH3_H3N + dUTP_C9H15N2O14P3  (cytosol)
   Genes: DCD1

50. Ribonucleoside-triphosphate reductase (U36_), EC 1.17.4.2
   GTP_C10H16N5O14P3 + thioredoxin dithiol_C6H9NO2S2R2 -> dGTP_C10H16N5O13P3 + thioredoxin disulfide_C6H7NO2S2R2  (cytosol)

51. Nucleoside triphosphatase (U39_), EC 3.6.1.-
   GTP_C10H16N5O14P3 -> 3 phosphate_H3O4P + guanosine_C10H13N5O5  (cytosol)

52. Adenylate kinase 2 (ADK2_2), EC 2.7.4.3
   GTP_C10H16N5O14P3 + AMP_C10H14N5O7P <-> GDP_C10H15N5O11P2 + ADP_C10H15N5O10P2  (mitochondria)
   Genes: ADK2

53. Adenylate kinase 2 (ADK2_3), EC 2.7.4.3
   AMP_C10H14N5O7P + ITP_C10H15N4O14P3 <-> IDP_C10H14N4O11P2 + ADP_C10H15N5O10P2  (mitochondria)
   Genes: ADK2

54. Adenylate kinase 2 (ADK2_1), EC 2.7.4.3
   AMP_C10H14N5O7P + ATP_C10H16N5O13P3 <-> 2 ADP_C10H15N5O10P2  (mitochondria)
   Genes: ADK2

55. CMP glycosylase (U23_), EC 3.2.2.10
   CMP_C9H14N3O8P -> cytosine_C4H5N3O + D-ribose 5-phosphate_C5H11O8P  (cytosol)

56. 5'-nucleotidase (U24_), EC 3.1.3.5
   dUMP_C9H13N2O8P -> deoxyuridine_C9H12N2O5 + phosphate_H3O4P  (cytosol)

57. 5'-nucleotidase (U25_), EC 3.1.3.5
   dTMP_C10H15N2O8P -> thymidine_C10H14N2O5 + phosphate_H3O4P  (cytosol)

58. 5'-nucleotidase (U26_), EC 3.1.3.5
   dAMP_C10H14N5O6P -> deoxyadenosine_C10H13N5O3 + phosphate_H3O4P  (cytosol)

59. Adenosine deaminase (AAH1_2), EC 3.5.4.4
   deoxyadenosine_C10H13N5O3 -> deoxyinosine_C10H12N4O4 + NH3_H3N  (cytosol)
   Genes: AAH1

60. 5'-nucleotidase (U28_), EC 3.1.3.5
   dCMP_C9H14N3O7P -> deoxycytidine_C9H13N3O4 + phosphate_H3O4P  (cytosol)

61. 5'-nucleotidase (U27_), EC 3.1.3.5
   dGMP_C10H14N5O7P -> deoxyguanosine_C10H13N5O4 + phosphate_H3O4P  (cytosol)

62. Xanthine phosphoribosyltransferase 1 (XPT1), EC 2.4.2.-
   5-phospho-alpha-D-ribose 1-diphosphate_C5H13O14P3 + xanthine_C5H4N4O2 -> xanthosine 5'-phosphate_C10H13N4O9P + diphosphate_H4O7P2  (cytosol)
   Genes: XPT1

63. 5'-nucleotidase (U33_), EC 3.1.3.5
   xanthosine 5'-phosphate_C10H13N4O9P -> phosphate_H3O4P + xanthosine_C10H12N4O6  (cytosol)

64. 5'-nucleotidase (U29_), EC 3.1.3.5
   CMP_C9H14N3O8P -> phosphate_H3O4P + cytidine_C9H13N3O5  (cytosol)

65. 5'-nucleotidase (U34_), EC 3.1.3.5
   UMP_C9H13N2O9P -> phosphate_H3O4P + uridine_C9H12N2O6  (cytosol)

66. Ribonucleoside-triphosphate reductase (U35_), EC 1.17.4.2
   ATP_C10H16N5O13P3 + thioredoxin dithiol_C6H9NO2S2R2 -> dATP_C10H16N5O12P3 + thioredoxin disulfide_C6H7NO2S2R2  (cytosol)

Genes: APT1, APT2, PNP1, RNR1, ADO1, YBR284W, AMD1, ADK2, DCD1, YNK1, ADK1, AAH1, URH1, YJL070C, HPT1, URA6, RNR3, XPT1